7,8-dihydroneopterin triphosphate biosynthesis in Rattus norvegicus (Rat)

Class: Cofactor biosynthesis

Sub-pathway: 7,8-dihydroneopterin triphosphate from GTP
Step 1 of 1: GTP cyclohydrolase 1, gene Gch1, UniProt P22288, EC 3.5.4.16
  GTP + H2O = 7,8-dihydroneopterin 3'-triphosphate + formate + H(+) [RHEA:17473] PMID:2557335
  Regulation: GTP shows a positive allosteric effect, and tetrahydrobiopterin inhibits the enzyme activity. Zinc is required for catalytic activity. Inhibited by Mg(2+).
  Location: Cytoplasm. Nucleus
  Evidence for the pathway: curator inference (PMID:2557335)
